Phosphoglycerate kinase (gene PGK, UniProt C0M940, HMDBP13253)

Organism: Streptococcus equi subsp. equi 4047
EC: 2.7.2.3
Domains: PGK (PF00162)

Pathways:
Biosynthesis of amino acids (map01230); Biosynthesis of secondary metabolites (map01110); Carbon metabolism (map01200); glycolysis; Glycolysis / Gluconeogenesis (map00010); Microbial metabolism in diverse environments (map01120)

Gene Ontology:
Biological process: glycolysis
Cellular component: cytoplasm
Molecular function: phosphoglycerate kinase activity; ATP binding

References:
PMID 19325880